Regulon: NagR regulon
Organism: Herpetosiphon aurantiacus ATCC 23779
Source: RegPrecise 3
Regulator type: Transcription factor
Size: 9 genes in 1 operons
Method: comparative genomics reconstruction; positions are relative to the first gene's start codon
Biological process: N-acetylglucosamine utilization
Effector: N-acetylglucosamine
Regulator family: ROK
Regulator locus tag: Haur_1182
Regulog: NagR - Chloroflexia

Regulated operons:
Operon nagR-nagK-chbA-chbB-chbC-hex-Haur_1176-nagA-nagB
  Sites: GTAATGGTTCATTGGGTTAACAA at -418 (score 4.9); TAGTAAATTCATTGGAATAAGTT at -23 (score 4.3)
  nagR (Haur_1182): Predicted N-acetyl-glucosamine repressor, ROK family
  nagK (Haur_1181): Predicted N-acetyl-glucosamine kinase, ROK family (EC 2.7.1.59)
  chbA (Haur_1180): Predicted chitobiose ABC transporter, periplasmic component
  chbB (Haur_1179): Predicted chitobiose ABC transporter, permease component 1
  chbC (Haur_1178): Predicted chitobiose ABC transporter, permease component 2
  hex (Haur_1177): Beta-hexosaminidase (EC 3.2.1.52)
  Haur_1176: hypothetical protein
  nagA (Haur_1175): N-acetylglucosamine-6-phosphate deacetylase (EC 3.5.1.25)
  nagB (Haur_1174): Glucosamine-6-phosphate deaminase [isomerizing], alternative (EC 3.5.99.6)
